TIAM2 (T-cell lymphoma invasion and metastasis 2)
Signalling relations curated in SPIKE. Organism: Homo sapiens.

Member of: RhoGEFs (family)
Interacts with: DISC1 (Y2H) [PMID 17145710]